F-actin capping protein complex
Organism: Saccharomyces cerevisiae S288C
Complex Portal accession: CPX-1637
Also called: CP; Capping protein complex
Assembly: Heterodimer

Caps the barbed end of the actin filament thereby blocking the exchange of subunits at these ends. The complex is an essential component for the reconstitution of movement powered by actin polymerization and is important for actin assembly and cell motility.

Gene Ontology: actin filament binding (GO:0051015); F-actin capping protein complex (GO:0008290); barbed-end actin filament capping (GO:0051016); actin cytoskeleton (GO:0015629)

Components:
- CAP2 (F-actin-capping protein subunit beta, UniProt P13517), 1 copy
- CAP1 (F-actin-capping protein subunit alpha, UniProt P28495), 1 copy

Evidence: physical interaction evidence used in manual assertion (ECO:0000353)
References: PMID 14769858